Relations of Homo sapiens MIR4999 in Comparative Toxicogenomics Database, through Pathway Commons

MIR4999 is affected by sodium arsenite [PMID 28972549].